Organism: Homo sapiens
Source: DisGeNet, disease

Members (5):
ABAT, ATXN7, CHRNB2, PMP22, TTPA

Category: Reflex, Corneal, Absent